Relations of Homo sapiens RAD9A in PhosphoSitePlus, through Pathway Commons

RAD9A has its phosphorylation controlled by ABL1 [PMID 11971963]; ATM [PMID 11278446, 12709442, 12734188, 17525332, 20305300, 21659604 and 6 more]; CDK1 [PMID 12709442, 12734188, 17525332, 18669648, 18940270, 19651622 and 31 more]; CDK2 [PMID 12709442, 12734188, 18940270, 19651622, 20021694, 20305300 and 12 more]; CSNK2A1 [PMID 12709442, 12734188, 18669648, 19413330, 19651622, 19690332 and 31 more]; TLK1 [PMID 12709442, 12734188, 18940270, 19651622, 20021694, 20305300 and 15 more].